di-(2-ethylhexyl) terephthalate
Rattus norvegicus, Comparative Toxicogenomics Database, MeSH C053316

Di-(2-ethylhexyl) terephthalate results in decreased expression of mRNA:
- Hsd17b11, Igf1, Inha, Sox9, Tcf21 (PMID 26472102)

Di-(2-ethylhexyl) terephthalate results in increased expression of mRNA:
- Cyp27a1, Fsd2 (PMID 26472102)
